Amino Acid Metabolism in Clostridium ljungdahlii DSM 13528
Subsystem of iHN637, a genome-scale metabolic model of Clostridium ljungdahlii DSM 13528. It holds 12 reactions and 9 genes.

1. 4,5-dihydroxy-2,3-pentanedione cyclization (spontaneous) (DHPTDCs2)
   4,5-dihydroxy-2,3-pentanedione → (2R,4S)-2-methyl-2,4-dihydroxydihydrofuran-3-one  (cytosol)

2. (2R,4S)-2-methyl-2,3,3,4-tetrahydroxytetrahydrofuran synthesis (spontaneous) (MTHTHFSs)
   H2O + (2R,4S)-2-methyl-2,4-dihydroxydihydrofuran-3-one → (2R,4S)-2-methyl-2,3,3,4-tetrahydroxytetrahydrofuran  (cytosol)

3. 2-amino-4-hydroxy-6-hydroxymethyldihydropteridine diphosphokinase (HPPK)
   2 Amino 4 hydroxy 6 hydroxymethyl 7 8 dihydropteridine + ATP → 2 Amino 4 hydroxy 6 hydroxymethyl 7 8 dihydropteridine diphosphate + AMP + H+  (cytosol)
   Genes: CLJU_RS03130

4. Homoserine kinase (HSK), EC 2.7.1.39
   ATP + L-Homoserine → ADP + H+ + O-Phospho-L-homoserine  (cytosol)
   Genes: CLJU_RS03525

5. Methionyl-tRNA synthetase (METTRS), EC 6.1.1.10
   ATP + L-Methionine + TRNA(Met) → AMP + L-Methionyl-tRNA (Met) + Diphosphate  (cytosol)
   Genes: CLJU_RS00840

6. 2-Oxo-4-methyl-3-carboxypentanoate decarboxylation (OMCDC), EC 1.1.1.85
   3-Carboxy-4-methyl-2-oxopentanoate + H+ → 4-Methyl-2-oxopentanoate + CO2  (cytosol)

7. Pyridoxal-5-phosphate synthase (PLPS)
   Glyceraldehyde 3-phosphate + L-Glutamine + Alpha-D-Ribose 5-phosphate → L-Glutamate + 3 H2O + H+ + Phosphate + Pyridoxal 5'-phosphate  (cytosol)
   Genes: CLJU_RS19490 and CLJU_RS19495

8. Phosphoserine transaminase (PSERT), EC 2.6.1.52
   3-Phosphohydroxypyruvate + L-Glutamate → 2-Oxoglutarate + O-Phospho-L-serine  (cytosol)
   Genes: CLJU_RS00465

9. Homocitrate synthase (HCITS)
   Acetyl-CoA + 2-Oxoglutarate + H2O → CoA + H+ + 2 Hydroxybutane 1 2 4 tricarboxylate  (cytosol)
   Genes: CLJU_RS02440

10. Threonine phosphotransferase (STPT2)
   O-Phospho-L-serine + L-Threonine → L-Serine + L-Threonine O-3-phosphate  (cytosol)

11. Seryl-tRNA synthetase (SERTRS), EC 6.1.1.11
   ATP + L-Serine + TRNA(Ser) → AMP + Diphosphate + L-Seryl-tRNA(Ser)  (cytosol)
   Genes: CLJU_RS00085

12. Homoserine O trans acetylase (HSERTA), EC 2.3.1.31
   Acetyl-CoA + L-Homoserine ⇌ O Acetyl L homoserine + CoA  (cytosol)
   Genes: CLJU_RS03265

Genes: CLJU_RS03130, CLJU_RS02440, CLJU_RS03525, CLJU_RS00840, CLJU_RS00465, CLJU_RS00085, CLJU_RS19490, CLJU_RS19495, CLJU_RS03265